Triprolidine H1-Antihistamine Action (SMP0057581, PW058506)

Organism: Homo sapiens
Category: Metabolite Pathway / Drug Action

Description:
Triprolidine is a first-generation alkylamine H1-antihistamine. H1-antihistamines interfere with the agonist action of histamine at the H1 receptor and are administered to attenuate inflammatory process in order to treat conditions such as allergic rhinitis, allergic conjunctivitis, and urticaria. Reducing the activity of the NF-κB immune response transcription factor through the phospholipase C and the phosphatidylinositol (PIP2) signalling pathways also decreases antigen presentation and the expression of pro-inflammatory cytokines, cell adhesion molecules, and chemotactic factors. Furthermore, lowering calcium ion concentration leads to increased mast cell stability which reduces further histamine release. First-generation antihistamines readily cross the blood-brain barrier and cause sedation and other adverse central nervous system (CNS) effects (e.g. nervousness and insomnia). Second-generation antihistamines are more selective for H1-receptors of the peripheral nervous system (PNS) and do not cross the blood-brain barrier. Consequently, these newer drugs elicit fewer adverse drug reactions.

Reactions:
1. Transport: Calcium [Endoplasmic Reticulum] => Calcium [Cytoplasm]; transporter: Inositol 1,4,5-trisphosphate receptor type 1 (ITPR1)
2. Histamine H1 receptor (Homo sapiens)_Gαq (Homo sapiens)_Guanosine diphosphate_Gβγ (Homo sapiens) (HRH1, GNAQ, GNB1, GNG2) => Histamine_Histamine H1 receptor (Homo sapiens) (HRH1) + Guanosine triphosphate_Gαq (Homo sapiens) (GNAQ) + Gβγ (GNB1, GNG2); in Cell Membrane
3. Water + phosphatidylinositol 4,5-bisphosphate => 1,2-diacyl-sn-glycerol + Inositol 1,4,5-trisphosphate; enzyme: 1-phosphatidylinositol 4,5-bisphosphate phosphodiesterase beta-1 (PLCB1); in Cell Membrane

Regulation:
[Guanosine triphosphate:Gαq] activates (+) Phospholipase C, beta 1
Histamine activates (+) [Histamine H1 receptor:Gαq:Guanosine diphosphate:Gβγ]
1,2-Diacyl-sn-glycerol activates (+) protein kinase C beta
Inositol 1,4,5-trisphosphate activates (+) Inositol 1,4,5-trisphosphate receptor type 1 (ITPR1)
protein kinase C beta activates (+) Nuclear factor NF-kappa-B p105 subunit (NFKB1)
Calcium activates (+) protein kinase C beta
Triprolidine inhibits (-) [Histamine:Histamine H1 receptor]

Linked pathways:
Mast Cells Release Histamine via Histamine

Proteins:
Gβ (GNB1, P62873); Protein kinase C beta type (PRKCB, P05771); Inositol 1,4,5-trisphosphate receptor type 1 (ITPR1, Q14643); Guanine nucleotide-binding protein G(q) subunit alpha (GNAQ, P50148); 1-phosphatidylinositol 4,5-bisphosphate phosphodiesterase beta-1 (PLCB1, Q9NQ66); Gγ (GNG2, P59768); Nuclear factor NF-kappa-B p105 subunit (NFKB1, P19838); Histamine H1 receptor (HRH1, P35367)

Metabolites:
1,2-diacyl-sn-glycerol; Calcium; Guanosine diphosphate; Guanosine triphosphate; Histamine; Inositol 1,4,5-trisphosphate; Triprolidine; Water; phosphatidylinositol 4,5-bisphosphate

References:
PMID 22035879, PMID 7913608, PMID 2174351, PMID 11118617, PMID 10760467, PMID 9628581, PMID 27108799, PMID 3095147, PMID 16710414, PMID 10833460, PMID 17974005